Left side:
- tetradecan-1-ol: CHEBI:77417; formula C14H30O, charge 0; SMILES CCCCCCCCCCCCCCO
- hexadecanoyl-CoA [palmitoyl-CoA(4−)]: CHEBI:57379; formula C37H62N7O17P3S, charge -4; SMILES CCCCCCCCCCCCCCCC(=O)SCCNC(=O)CCNC(=O)[C@H](O)C(C)(C)COP(=O)([O-])OP(=O)([O-])OC[C@H]1O[C@@H](n2cnc3c(N)ncnc32)[C@H](O)[C@@H]1OP(=O)([O-])[O-]
Right side:
- tetradecyl hexadecanoate [myristyl palmitate]: CHEBI:84064; formula C30H60O2, charge 0; SMILES CCCCCCCCCCCCCCCC(=O)OCCCCCCCCCCCCCC
- CoA [coenzyme A(4−)]: CHEBI:57287; formula C21H32N7O16P3S, charge -4; SMILES CC(C)(COP(=O)([O-])OP(=O)([O-])OC[C@H]1O[C@@H](n2cnc3c(N)ncnc32)[C@H](O)[C@@H]1OP(=O)([O-])[O-])[C@@H](O)C(=O)NCCC(=O)NCCS
Reaction SMILES (left to right): CCCCCCCCCCCCCCO.CCCCCCCCCCCCCCCC(=O)SCCNC(=O)CCNC(=O)[C@H](O)C(C)(C)COP(=O)([O-])OP(=O)([O-])OC[C@H]1O[C@@H](N2C=NC3=C2N=CN=C3N)[C@H](O)[C@@H]1OP(=O)([O-])[O-]>>CCCCCCCCCCCCCCCC(=O)OCCCCCCCCCCCCCC.CC(C)(COP(=O)([O-])OP(=O)([O-])OC[C@H]1O[C@@H](N2C=NC3=C2N=CN=C3N)[C@H](O)[C@@H]1OP(=O)([O-])[O-])[C@@H](O)C(=O)NCCC(=O)NCCS
Status: approved, chemically balanced.

Enzymes curated in Swiss-Prot (2 proteins, 2 organisms):
- Mycobacterium tuberculosis (strain ATCC 25618 / H37Rv): papA5, Phthiocerol/phthiodiolone dimycocerosyl transferase (P9WIN5; physiological direction left-to-right; experimental; PMID:15070765)
- Petunia hybrida (Petunia): WS1, Medium-chain-alcohol O-fatty-acyltransferase (A3QME3; physiological direction left-to-right; experimental; PMID:17323080)

Literature: PMID:15070765

These participants make up RHEA:44124: tetradecan-1-ol + hexadecanoyl-CoA = tetradecyl hexadecanoate + CoA
